Arylamine N-acetyltransferase 2 (gene NAT2, UniProt A4Z6U6, HMDBP09130, locus 8p22)

Organism: Homo sapiens
Type: enzyme
General function: Involved in acetyltransferase activity
Domains: Acetyltransf_2 (PF00797)

Reactions:
Acetyl-CoA+an arylamine = Coenzyme A+an N-acetylarylamine (experimental data)
Paraxanthine = 5-Acetylamino-6-formylamino-3-methyluracil (experimental data; R07940)
reaction R08036 (experimental data)
reaction R08248 (experimental data)
reaction R08250 (experimental data)

Associated metabolites:
Aniline; 3-Aminosalicylic acid

Gene Ontology:
Function: catalytic activity; transferase activity; transferase activity, transferring acyl groups; transferase activity, transferring acyl groups other than amino-acyl groups; acyltransferase activity; acetyltransferase activity
Process: metabolic process